alpha-Pyrrolidinohexiophenone
KEGG compound C22753
Also called: alpha-PHP; 1-Phenyl-2-(pyrrolidin-1-yl)hexan-1-one

Properties
- Formula: C16H23NO
- Exact mass: 245.178
- Mol weight: 245.3599

Classification
- Narcotics and psychotropics in Japan [br08308.html] > Narcotics by Cabinet Order Article 1 (157 substances)

Cross-references
- CAS: 13415-86-6
